cyanuric acid degradation II (MetaCyc pathway; reactions matched in BKMS-react)

1. cyanuric acid + H2O = 1-carboxybiuret
   enzyme: cyanuric acid amidohydrolase (EC 3.5.2.15)
   note: natural substrates
   ids: MetaCyc RXN-20062; BRENDA BR26105
2. 1-Carboxybiuret <=> Biuret + CO2
   enzyme:  (EC SPONTANEOUS)
   note: natural substrates
   ids: MetaCyc RXN-20066
3. biuret + H2O = urea-1-carboxylate + NH3
   enzyme: biuret amidohydrolase (EC 3.5.1.84)
   note: natural substrates
   ids: KEGG R05563; MetaCyc RXN-8930; BRENDA BR32615
4. urea-1-carboxylate + H2O = carbamate + H+
   enzyme: no enzyme assigned
   note: natural substrates
   ids: MetaCyc RXN-20065
5. carbamate + H+ = NH3 + CO2
   enzyme: cyanase (EC 4.2.1.104) [Escherichia coli K-12 cynS; Arabidopsis thaliana CYN]; ureidoacrylate amidohydrolase (EC 3.5.1.110) [Escherichia coli K-12 rutB];  (EC SPONTANEOUS)
   note: spontaneous   the second step of two-step reaction (see R12625, R09980+R07316 / R12623, R12624+R07316 / R10079, R03546+R07316); natural substrates
   ids: KEGG R07316; MetaCyc RXN0-5222; BRENDA BR48802
Gene names in square brackets are Swiss-Prot proteins with that EC number.